Ligand: repibresib
Type: synthetic organic

Targets:
- bromodomain containing 4 [BRD4] (inhibitor, binding; pKd 8.0; human)